Epithelial Mesenchymal Transition leads to Increase, Collagen accumulation
Key event relationship 1655, AOP-Wiki
Upstream event: Epithelial Mesenchymal Transition
Downstream event: Increase, Collagen accumulation

Part of:
- Latent Transforming Growth Factor beta1 activation leads to pulmonary fibrosis (AOP 241)